Menaquinone biosynthesis in Escherichia coli (strain K12 / MC4100 / BW2952)

Class: Quinol/quinone metabolism

Member: o-succinylbenzoate synthase, gene menC (BWG_2035), UniProt C4ZUA4, EC 4.2.1.113
  (1R,6R)-6-hydroxy-2-succinyl-cyclohexa-2,4-diene-1-carboxylate = 2-succinylbenzoate + H2O [RHEA:10196]
  Cofactors: a divalent metal cation
  Function: Converts 2-succinyl-6-hydroxy-2,4-cyclohexadiene-1-carboxylate (SHCHC) to 2-succinylbenzoate (OSB).
  Evidence for the pathway: by sequence model
Member: 2-succinyl-5-enolpyruvyl-6-hydroxy-3-cyclohexene-1-carboxylate synthase, gene menD (BWG_2038), UniProt C4ZUA7, EC 2.2.1.9
  isochorismate + 2-oxoglutarate + H(+) = 5-enolpyruvoyl-6-hydroxy-2-succinyl-cyclohex-3-ene-1-carboxylate + CO2 [RHEA:25593]
  Cofactors: Mg(2+), Mn(2+), thiamine diphosphate
  Evidence for the pathway: by sequence model
Member: 2-succinyl-6-hydroxy-2,4-cyclohexadiene-1-carboxylate synthase, gene menH (BWG_2037), UniProt C4ZUA6, EC 4.2.99.20
  5-enolpyruvoyl-6-hydroxy-2-succinyl-cyclohex-3-ene-1-carboxylate = (1R,6R)-6-hydroxy-2-succinyl-cyclohexa-2,4-diene-1-carboxylate + pyruvate [RHEA:25597]
  Function: Catalyzes a proton abstraction reaction that results in 2,5-elimination of pyruvate from 2-succinyl-5-enolpyruvyl-6-hydroxy-3-cyclohexene-1-carboxylate (SEPHCHC) and the formation of 2-succinyl-6-hydroxy-2,4-cyclohexadiene-1-carboxylate (SHCHC).
  Evidence for the pathway: by sequence model

Sub-pathway: menaquinol from 1,4-dihydroxy-2-naphthoate
Step 2 of 2: Ubiquinone/menaquinone biosynthesis C-methyltransferase UbiE, gene ubiE (BWG_3511), UniProt C5A009, EC 2.1.1.163, 2.1.1.201
  a 2-demethylmenaquinol + S-adenosyl-L-methionine = a menaquinol + S-adenosyl-L-homocysteine + H(+) [RHEA:42640]
  a 2-methoxy-6-(all-trans-polyprenyl)benzene-1,4-diol + S-adenosyl-L-methionine = a 5-methoxy-2-methyl-3-(all-trans-polyprenyl)benzene-1,4-diol + S-adenosyl-L-homocysteine + H(+) [RHEA:28286]
  Function: Methyltransferase required for the conversion of demethylmenaquinol (DMKH2) to menaquinol (MKH2) and the conversion of 2-polyprenyl-6-methoxy-1,4-benzoquinol (DDMQH2) to 2-polyprenyl-3-methyl-6-methoxy-1,4-benzoquinol (DMQH2).
  Evidence for the pathway: by sequence model
